Cdhr1 (MGI:MGI:2157782)
GO-CAM causal activity model. Organism: Mus musculus.

Annotated activities:
- Cdhr1 acts causally upstream of or within photoreceptor cell maintenance (occurs in retina) [mutant phenotype: PMID 11738025]
Other statements:
- Cdhr1 (located in plasma membrane (part of retinal cone cell; part of retina)) [direct assay: PMID 11738025]
- Cdhr1 (located in plasma membrane (part of retinal rod cell; part of retina)) [direct assay: PMID 11738025]